A lipid-related gene of Macaca mulatta (LIPID MAPS Proteome Database).

Similarity: Contains 2 C2 domains.
Similarity: Contains C2 domains.
KEGG pathways: Synaptic vesicle cycle
GO function: calcium ion binding (IEA); transporter activity (IEA)
GO process: synaptic vesicle exocytosis (IEA)
GO component: neuron projection (IEA); presynaptic membrane (IEA); secretory granule (IEA); synaptic vesicle membrane (IEA)
Domains: C2 domain; Synaptotagmin; Synaptotagmin 1

The entry described above is SYT1, synaptotagmin I (Macaca mulatta).